Pathway: thiamine diphosphate biosynthesis
Organism: Brassica napus (Rape)

Class: Cofactor biosynthesis

Sub-pathway: 4-amino-2-methyl-5-diphosphomethylpyrimidine from 5-amino-1-(5-phospho-D-ribosyl)imidazole
Step 2 of 3: Thiamine biosynthetic bifunctional enzyme BTH1, chloroplastic, gene BTH1, UniProt O48881, EC 2.5.1.3, 2.7.1.49
  2-[(2R,5Z)-2-carboxy-4-methylthiazol-5(2H)-ylidene]ethyl phosphate + 4-amino-2-methyl-5-(diphosphooxymethyl)pyrimidine + 2 H(+) = thiamine phosphate + CO2 + diphosphate [RHEA:47844] PMID:9700068
  2-(2-carboxy-4-methylthiazol-5-yl)ethyl phosphate + 4-amino-2-methyl-5-(diphosphooxymethyl)pyrimidine + 2 H(+) = thiamine phosphate + CO2 + diphosphate [RHEA:47848] PMID:9700068
  4-methyl-5-(2-phosphooxyethyl)-thiazole + 4-amino-2-methyl-5-(diphosphooxymethyl)pyrimidine + H(+) = thiamine phosphate + diphosphate [RHEA:22328] PMID:9700068
  4-amino-5-hydroxymethyl-2-methylpyrimidine + ATP = 4-amino-2-methyl-5-(phosphooxymethyl)pyrimidine + ADP + H(+) [RHEA:23096]
  Cofactors: Mg(2+)
  Location: Plastid, chloroplast

Sub-pathway: thiamine phosphate from 4-amino-2-methyl-5-diphosphomethylpyrimidine and 4-methyl-5-(2-phosphoethyl)-thiazole
Step 1 of 1: Thiamine biosynthetic bifunctional enzyme BTH1, chloroplastic, gene BTH1, UniProt O48881, EC 2.5.1.3, 2.7.1.49
  2-[(2R,5Z)-2-carboxy-4-methylthiazol-5(2H)-ylidene]ethyl phosphate + 4-amino-2-methyl-5-(diphosphooxymethyl)pyrimidine + 2 H(+) = thiamine phosphate + CO2 + diphosphate [RHEA:47844] PMID:9700068
  2-(2-carboxy-4-methylthiazol-5-yl)ethyl phosphate + 4-amino-2-methyl-5-(diphosphooxymethyl)pyrimidine + 2 H(+) = thiamine phosphate + CO2 + diphosphate [RHEA:47848] PMID:9700068
  4-methyl-5-(2-phosphooxyethyl)-thiazole + 4-amino-2-methyl-5-(diphosphooxymethyl)pyrimidine + H(+) = thiamine phosphate + diphosphate [RHEA:22328] PMID:9700068
  4-amino-5-hydroxymethyl-2-methylpyrimidine + ATP = 4-amino-2-methyl-5-(phosphooxymethyl)pyrimidine + ADP + H(+) [RHEA:23096]
  Cofactors: Mg(2+)
  Location: Plastid, chloroplast
